Organism: Burkholderia mallei (strain SAVP1)

Sub-pathway: L-leucine from 3-methyl-2-oxobutanoate
Step 2 of 4: 3-isopropylmalate dehydratase large subunit, gene leuC (BMASAVP1_1641), UniProt A1UZ32, EC 4.2.1.33
  (2R,3S)-3-isopropylmalate = (2S)-2-isopropylmalate [RHEA:32287]
  Cofactors: [4Fe-4S] cluster
  Evidence for the pathway: by sequence model
Step 2 of 4: 3-isopropylmalate dehydratase small subunit, gene leuD (BMASAVP1_1642), UniProt A1UZ33, EC 4.2.1.33
  (2R,3S)-3-isopropylmalate = (2S)-2-isopropylmalate [RHEA:32287]
  Function: Catalyzes the isomerization between 2-isopropylmalate and 3-isopropylmalate, via the formation of 2-isopropylmaleate.
  Evidence for the pathway: by sequence model

Pathway: L-leucine biosynthesis (amino-acid biosynthesis) in Burkholderia mallei (strain SAVP1).
